10,12-octadecadienoic acid
Homo sapiens, Comparative Toxicogenomics Database, MeSH C094849

Effects on cell and tissue processes:
- 10,12-octadecadienoic acid results in decreased cellular metabolic process, in HL-60 Cells (PMID 27832777)
